UTP15: innate immunity interactions
Curated in InnateDB. Organism: Homo sapiens.

SUZ12 physically associates with UTP15 (physical association). anti bait coimmunoprecipitation, epithelial cell, prostate gland, PMID 24457600